ERCC5 (excision repair cross-complementing rodent repair deficiency, complementation group 5)
Signalling relations curated in SPIKE. Organism: Homo sapiens.

Downstream: ERCC5 activates (+) Damage processing [Rubbi 2003, PMID 12574133]
Downstream: ERCC5 activates (+) PCNA by physical interaction [Overmeer 2010, PMID 20713449] [Staresincic 2009, PMID 19279666] [Mocquet 2008, PMID 18079701]
Interacts with: PCBP3 (IP) [PMID 16713569]; CHRAC1 (IP) [PMID 16713569]; PCNA (IP) [PMID 9305916, 16713569]; NTHL1 (IP) [PMID 16713569]; GTF2H1 (IP) [PMID 16713569]; RPL19 (IP) [PMID 16713569]; GADD45G (IP) [PMID 16713569]; ERCC6 (IP) [PMID 8652557, 16713569]; EWSR1 (IP) [PMID 16713569]; ERCC2 (IP) [PMID 16713569]; BCL6 (Y2H) [PMID 17145710]